NAE1 (Homo sapiens): relations recorded in Comparative Toxicogenomics Database
This database curates links between chemicals and genes. Its gene-to-gene pairs are inferred by rule, often only because both genes are linked to the same chemical, so the cited papers may not show a direct effect.

NAE1 is affected by (-)-epigallocatechin 3-gallate [PMID 22079256]; 1-chloro-2,4-dinitrobenzene; 2,2',4,4'-Tetrabromodiphenyl ether [PMID 31675489]; 2,4,6-tribromophenol [PMID 31675489]; 3,3',5,5'-tetrabromobisphenol A [PMID 31675489]; 4,4'-sulfonyldiphenol [PMID 34186270]; CGP 52608 [PMID 28238834]; Lactic Acid [PMID 30851411]; N(alpha)-methyl-L-tryptophan [PMID 31054353]; Resveratrol [PMID 23557933]; all-trans-retinoic acid [PMID 16140955, 33167477]; aristolochic acid A [PMID 33212167]; bisphenol A [PMID 29275510, 34186270, 37567409]; cobalt dichloride [PMID 19376846]; copper(II) sulfate [PMID 19549813]; decabromodiphenyl ether [PMID 31675489]; dicrotophos [PMID 28302478]; hydrogen peroxide [PMID 20044591]; ivermectin [PMID 32959892]; ozone [PMID 35430440]; potassium chromate [PMID 22079256]; thiophenes [PMID 16140955]; uranium atom [PMID 15672453]; valproic acid [PMID 25979313, 28001369, 29154799].
NAE1 is in a complex with RORA.